# FXYD domain-containing ion transport regulator 5
KEGG ortholog K13362
Symbol: FXYD5, DYSAD

[Functional classification]
  KEGG Orthology (KO) > Brite Hierarchies > Protein families: signaling and cellular processes > Transporters
  Transporters > Other transporters > Pores ion channels

[Genes in model organisms]
  Homo sapiens (human): FXYD5
  Mus musculus (house mouse): Fxyd5
  Rattus norvegicus (rat): Fxyd5
  Danio rerio (zebrafish): fxyd5

[Cross-references]
  GO: 0017080
  TC: 1.A.27.3

[References]
  Omasa T et al. A cDNA from human bone marrow encoding a protein exhibiting homology to the ATP1gamma1/PLM/MAT8 family of transmembrane proteins. Biochim Biophys Acta 1517:307-10 (2001) doi:10.1016/S0167-4781(00)00251-7
